Target: SRPRB
Organism: Homo sapiens
Identifier: Q9Y5M8
Protein name: Signal recognition particle receptor subunit beta

Regulation collected from pathway and interaction resources:
- SRPRA (Signal recognition particle receptor subunit alpha) activates SRPRB [HINT, Wang; PMID 26496610, 33961781, 34020957, 35271311]
- MYC (Myc proto-oncogene protein) activates SRPRB [SPIKE; PMID 17093053]
- SRP54 (Signal recognition particle subunit SRP54) activates SRPRB [SIGNOR; PMID 30649417]
- Binding partners, no direction known: CDK5RAP3 [HINT, HPRD, IntAct, Lit-BM-17, SPIKE; PMID 33961781, 16169070, 26186194]

Intercellular roles and location: intracellular, transmembrane, transmembrane predicted